Automatic matches of the figure's words to Homo sapiens gene names (unchecked): LAP, SMAD4, SMAD3, HIF1A

Caption: Associated cell signaling pathway and related potential therapeutic areas. Integrin avβ6 interacts with the amino acid sequence RGD, which is located near the C-terminus of LAP. TGF-β can be activated after release from LAP. The inhibition of avβ6-mediated TGF-β activation prevents RIPF. Both LY2109761, a small molecule TGF-β receptor 1 serine/threonine kinase inhibitor, and galunisertib, a highly selective inhibitor of TGFβR1, attenuate RIPF by inhibiting TGF-β–associated downstream targets. Further, 2-methoxyestradiol (2-ME) effectively inhibits the action of HIF-1α, reducing EndMT, EMT, and concomitant deposition of vascular collagen and eventually attenuating the development of RIPF. PDGF receptor tyrosine kinase inhibitors (imatinib, SU9518, and SU11657) markedly attenuated the development of fibroblast foci and subsequent remodeling of lung architecture.
Paper: Advances in Molecular Mechanisms and Treatment of Radiation-Induced Pulmonary Fibrosis. Zhongjie Chen, et al. Transl Oncol. 2019 Jan;12(1):162-169. PMC6197541, Figure 1
Pathway figure: Associated cell signaling pathway and related potential therapeutic areas
